Organism: Homo sapiens

Regulation collected from pathway and interaction resources:
1. [this gene product] ([this gene product]) activates [this gene product] [HINT, HPRD, IntAct, Kinexus, Lit-BM-17, PhosphoSite, SIGNOR, SPIKE, dbPTM, iPTMnet, phosphoELM; PMID 15001356, 18082144, 18239682, 21487036, 23146908, 26486226, 27133022, 30033129, 9488481, 15611134, 16325270, 17158456, 31693874, 15367680, 20854903]
2. ROCK1 (Rho-associated protein kinase 1) activates [this gene product] [Kinexus, PhosphoSite, REACH, SIGNOR, SPIKE, Sparser, dbPTM, iPTMnet, phosphoELM; PMID 15611134, 20854903, 25769953, 25723491, 17158456, 16325270, 18239682]
3. DAPK1 (Death-associated protein kinase 1) activates [this gene product] [SPIKE, dbPTM, iPTMnet; PMID 15367680, 18239682, 15611134]
4. PRKCZ (Protein kinase C zeta type) acts on [this gene product] [HPRD, PhosphoPoint; PMID 12242277]
5. RPL13A complex inhibits [this gene product] [SPIKE; PMID 18995835]
6. ULK1 (Serine/threonine-protein kinase ULK1) activates [this gene product] [SPIKE; PMID 21169990]
7. FOXP3 (Forkhead box protein P3) regulates transcription of [this gene product] [HTRIdb; PMID 20554955]
8. hsa-miR-17-5p targets the mRNA of [this gene product] [miRTarBase; PMID 26117336]
9. Small molecules without a cited paper, each acts on [this gene product]: 25141092, 5330286 [CancerDrugsDB]
10. Phosphorylation at Thr180 by [this gene product] [KEA, PhosphoSite, SIGNOR, phosphoELM; PMID 15611134]
11. Phosphorylation at Thr225 by [this gene product] [KEA, PhosphoSite, SIGNOR, phosphoELM; PMID 15611134]
12. Phosphorylation at Thr265 by ROCK1 [KEA, PhosphoSite, REACH, Sparser, dbPTM, phosphoELM; PMID 15611134, 25769953, 16325270, 17158456, 18239682]; [this gene product] [KEA, PhosphoSite, RLIMS-P, SIGNOR, phosphoELM; PMID 15611134, 16325270]
13. Phosphorylation at Thr299 by ROCK1 [KEA, PhosphoSite, REACH, Sparser, phosphoELM; PMID 15611134, 25769953]; [this gene product] [KEA, PhosphoSite, SIGNOR, phosphoELM; PMID 15611134]
14. Phosphorylation at Thr306 by [this gene product] [KEA, PhosphoSite, SIGNOR, phosphoELM; PMID 15611134]
15. Phosphorylation at Ser309 by DAPK1 [dbPTM; PMID 15367680]
16. Phosphorylation at Ser311 by DAPK1 [dbPTM; PMID 15367680, 15611134]; [this gene product] [KEA, PhosphoSite, SIGNOR, phosphoELM; PMID 15611134]
17. Phosphorylation at Ser312 by DAPK1 [dbPTM; PMID 15367680]
18. Phosphorylation at Ser318 by DAPK1 [dbPTM; PMID 15367680]
19. Phosphorylation at Ser326 by DAPK1 [dbPTM; PMID 15367680]
20. Binding partners, no direction known: LUZP1 [HINT, IntAct; PMID 32707033, 33961781, 35271311]; RAD21 [InnateDB, Lit-BM-17; PMID 22145905]; TCP10L [HINT, IntAct; PMID 15910542, 21988832]

Intercellular roles and location: intracellular, receptor
NetPath pathways: Androgen receptor (AR)

Target: DAPK3
Identifier: O43293
Protein name: Death-associated protein kinase 3